Automatic matches of the figure's words to Homo sapiens gene names (unchecked): STAT1, IFNG, GBP5, IDO1, IFITM3, CCL2, CXCL9, DUOX2, CXCL10, MUC4, PROX1, IFIT2, CXCL8, HHLA2, CD47, MMP13

Caption: In gastrointestinal tumors, the IFN-γ/STAT1 pathway activation can regulate the expression of various downstream factors to play a pro-/antitumor role by influencing immunity, inflammatory environments, and tumor cell proliferation, metastasis, and death
Paper: Dual regulation of gastrointestinal tumor progression by the IFN-γ/STAT1 pathway and prospects for targeted therapy. Yuhao Liu, et al. Front Oncol. 2025;15(NA). PMC12404945, F1
Pathway figure: Dual regulation of gastrointestinal tumor progression by the IFNG/STAT1 pathway and prospects for targeted therapy
